MNXR133425: protein-glutamine gamma-glutamyltransferase

Reaction: Benzyloxycarbonyl-Gln-Gly (MNXM164584) + glycine ethyl ester (MNXM55342) = Benzyloxycarbonyl-alpha-L-glutamyl(gamma-glycineethylester)glycine (MNXM167183) + NH4(+) (MNXM729302)
Not balanced or not checked.
Compounds:
- Benzyloxycarbonyl-Gln-Gly (MNXM164584; sabiorkM:20816), C15H19N3O6, charge 0, SMILES N=C(O)CC[C@H](N=C(O)OCC1=CC=CC=C1)C(O)=NCC(=O)O
- glycine ethyl ester (MNXM55342; metacycM:CPD0-2276), C4H9NO2, charge 0, SMILES CCOC(=O)CN
- Benzyloxycarbonyl-alpha-L-glutamyl(gamma-glycineethylester)glycine (MNXM167183; sabiorkM:22804)
- NH4(+) (MNXM729302; chebi:28938), H4N, charge 1, SMILES [H][N+]([H])([H])[H]
EC numbers: 2.3.2.13 (protein-glutamine gamma-glutamyltransferase)

The same reaction in each source database:
- SABIO-RK 7694: Benzyloxycarbonyl-Gln-Gly + Glycine ethyl ester = NH3 + Benzyloxycarbonyl-alpha-L-glutamyl(gamma-glycineethylester)glycine
